# celsr cadherin
Organism: Homo sapiens
Source: HGNC, functional category of intercellular communication
Parent category: receptor

Members (3):
1. CELSR1, CELSR2, CELSR3